Hydroxyacylglutathione hydrolase, cytoplasmic isozyme (GLO2, YDR272W, UniProt Q05584); also called Glyoxalase II, Glx II

Organism: Saccharomyces cerevisiae S288C
EC: 3.1.2.6
Location: Cytoplasm
General function: Involved in hydrolase activity
Specific function: Thiolesterase that catalyzes the hydrolysis of S-D- lactoyl-glutathione to form glutathione and D-lactic acid

Pathways
Pyruvate metabolism (PW002447); Pyruvate metabolism (ec00620)

Reactions
S-Lactoylglutathione + water <=> Glutathione + D-Lactic acid
S-Lactoylglutathione + water => Glutathione + hydron + D-Lactic acid

Metabolites
Glutathione; S-Lactoylglutathione; D-Lactic acid; hydron; S-D-Lactoylglutathione; water

Gene Ontology
Function: catalytic activity; hydrolase activity

References
PMID 9261170, PMID 9169867, PMID 14562106, PMID 18407956